Possible Homo sapiens genes, matched automatically to the figure's text: RAC1, CDC42, GSR, PDK1, CNA1, CALR, SP1

Caption: The stress-signaling pathways in C. neoformans and C. gattii. The HOG pathway consists of a phosphorelay system (Tco, hybrid sensor histidine kinase [HHKs]; Ypd1, a His-containing phosphotransfer protein [HPt]; Ssk1, a response regulator [RR]) and a MAPK module; (Ssk2, MAPKKK; Pbs2, MAPKK; Hog1K, MAPK). The Mpk1 MAPK pathway, which is composed of Bck1 MAPKKK, Mkk2 MAPKK, and Mpk1 MAPK, appears to be activated by multiple upstream signaling pathways, including Pkc1 and Rho-type GTPases (Rho1, Rho11, and Rho10). Key components of the cAMP/PKA pathway include Cac1 and Aca1 for cAMP production and PKA, which consist of Pkr1 (a regulatory subunit) and Pka1/2 (catalytic subunits). Cac1 is activated by Gpa1 (a Gα subunit). Rim101 is a PKA-dependent transcription factor, which undergoes proteolysis for activation. Ras1 signaling bifurcates into Rac1, a G protein of the Rho family, and Cdc24, a guanine nucleotide exchange (GEF) factor. The calmodulin protein Cam1 binds Ca2+ via four EF-hand motifs and activates the Ser/Thr-specific phosphatase, calcineurin, which consists of Cna1 (a catalytic A subunit) and Cnb1 (a regulatory B subunit). The UPR pathway is composed of the Ire1 kinase, the bZIP transcription factor Hxl1, and their target genes, including KAR2. The described component functions of the signaling pathways are mainly derived from C. neoformans var. grubii. The components characterized in both C. gattii as well as C. neoformans are indicated in black boxes. The functions of these components in C. gattii are marked by a red line. Dotted arrows or line indicate potential but unclear regulation.
Paper: Cryptococcus neoformans and Cryptococcus gattii, the Etiologic Agents of Cryptococcosis. Kyung J. Kwon-Chung, et al. Cold Spring Harb Perspect Med. 2014 Jul;4(7):a019760. PMC4066639, Figure 5
Pathway figure: Stress-signaling pathways in C
